The structure-function relationships of IRAK-M based on this study
The structure function of the death domain of human IRAK-M. Jiangfeng Du, et al. Cell Commun Signal. 2014;12:77. PMC4273448, F7

Schematic representation of the structure-function relationships of IRAK-M based on this study. (A) Functional involvement of the different residues of the Death Domain (DD) of IRAK-M on induction of NF-κB, transcription and translation upon overexpression in 293T cells (data derived from Figures and ). Graded color code (red->pink->white) indicates the impact of the single mutants on NF-κB in 293T cells (from red important to white no effect). The stretch D19-A23 is not indicated to be essential to NF-κB because mutation of the complete stretch (combined D19-P21 and P22-A23 mutation) results in a mutant with normal NF-κB. (B) Schematic representation of the working mechanism of IRAK-M as inhibitor of MyD88 signaling adapted from Zhou et al. [], in which IRAK-4/IRAK-M interaction induces transcription of other inhibitors via MEKK3 dependent NF-κB and in which IRAK-2 mediated mRNA stability and translation is inhibited by IRAK-M. Based on our mutagenesis studies both W74 as well as R97 in the IRAK-M-DD are pivotal for IRAK-4/IRAK-M mediated NF-κB activity, but R97 is predicted to bind on the other side of IRAK-4 (see Figure ). This may induce oligomerization of IRAK-4 and IRAK-1 or IRAK-2 activation, or, since both residues are essential for the unique, previously shown MEKK3 dependent IRAK-M mediated NF-κB activation, IRAK-4 may be sandwiched by IRAK-M to come to this pathway as indicated by W74 and R97 interactions. R97 is not predicted to be involved in the interaction of IRAK-M with IRAK-2 for which F18, D19, P22, R70 and W74 are predicted to be involved.

Text mining of the figure suggests these Homo sapiens genes: CTD, MYD88, TRAF6
